Phospholipid metabolism in Escherichia coli (strain K12 / DH10B)

Class: Lipid metabolism

Member: Phosphate acyltransferase, gene plsX (ECDH10B_1162), UniProt B1XA00, EC 2.3.1.274
  a fatty acyl-[ACP] + phosphate = an acyl phosphate + holo-[ACP] [RHEA:42292]
  Location: Cytoplasm
  Evidence for the pathway: by sequence model
Member: Glycerol-3-phosphate acyltransferase, gene plsY (ECDH10B_3234), UniProt B1XG64, EC 2.3.1.15, 2.3.1.n5
  sn-glycerol 3-phosphate + an acyl-CoA = a 1-acyl-sn-glycero-3-phosphate + CoA [RHEA:15325]
  a fatty acyl-[ACP] + sn-glycerol 3-phosphate = a 1-acyl-sn-glycero-3-phosphate + holo-[ACP] [RHEA:42300]
  Location: Cell inner membrane; Multi-pass membrane protein
  Function: Catalyzes the transfer of an acyl group from acyl-ACP to glycerol-3-phosphate (G3P) to form lysophosphatidic acid (LPA). This enzyme can also utilize acyl-CoA as fatty acyl donor, but not acyl-PO(4).
  Evidence for the pathway: by sequence model
